Organism: Lodderomyces parapsilosis (Yeast) (Candida parapsilosis)

Sub-pathway: UMP from orotate
Step 2 of 2: Orotidine 5'-phosphate decarboxylase, gene URA3, UniProt Q12595, EC 4.1.1.23
  orotidine 5'-phosphate + H(+) = UMP + CO2 [RHEA:11596]

Pathway: UMP biosynthesis via de novo pathway (pyrimidine metabolism) in Lodderomyces parapsilosis (Yeast) (Candida parapsilosis).
